CTSL1: innate immunity interactions
Curated in InnateDB. Organism: Homo sapiens.

- CTSL1 interacts with C3 (physical association; CTSL1 as enzyme, C3 as enzyme target). protease assay, PMID 24315997
- CTSL1 interacts with C4A (physical association; CTSL1 as enzyme, C4A as enzyme target). protease assay, PMID 24315997
- Cleavage reaction involving RARRES2 and CTSL1 (cleavage reaction; CTSL1 as enzyme, RARRES2 as enzyme target). enzymatic study, PMID 21715684